PKA complex

Organism: Homo sapiens

Reactions it takes part in:
Smoothened homolog (SMO) + Glycogen synthase kinase-3 beta (GSK3B) + PKA complex => Zinc finger protein GLI1 + Zinc finger protein GLI2 + Transcriptional activator GLI3
cAMP => PKA complex

Subunits:
cAMP-dependent protein kinase catalytic subunit beta (PRKACB, UniProt P22694), EC 2.7.11.11. Mediates cAMP-dependent signaling triggered by receptor binding to GPCRs. PKA activation regulates diverse cellular processes such as cell proliferation, the cell cycle, differentiation and regulation of microtubule dynamics, chromatin condensation and decondensation, nuclear envelope disassembly and reassembly, as well as regulation of intracellular transport mechanisms and ion flux. Regulates the abundance of compartmentalized pools of its regulatory subunits through phosphorylation of PJA2 which binds and ubiquitinates these subunits, leading to their subsequent proteolysis (PubMed:12420224, PubMed:21423175). Phosphorylates GPKOW which regulates its ability to bind RNA (PubMed:21880142).
cAMP-dependent protein kinase catalytic subunit gamma (PRKACG, UniProt P22612), EC 2.7.11.11. Phosphorylates a large number of substrates in the cytoplasm and the nucleus
cAMP-dependent protein kinase type I-alpha regulatory subunit (PRKAR1A, UniProt P10644)
cAMP-dependent protein kinase type I-beta regulatory subunit (PRKAR1B, UniProt P31321)
cAMP-dependent protein kinase type II-alpha regulatory subunit (PRKAR2A, UniProt P13861). Type II regulatory chains mediate membrane association by binding to anchoring proteins, including the MAP2 kinase
cAMP-dependent protein kinase type II-beta regulatory subunit (PRKAR2B, UniProt P31323). Type II regulatory chains mediate membrane association by binding to anchoring proteins, including the MAP2 kinase